Reaction: 1,2-Diacyl-sn-glycerol(16:0/16:1(9Z)) (MNXM1091511) + Phosphatidylcholine(18:1(9Z)/18:3(6Z,9Z,12Z)) (MNXM1093768) = 1-18:1(9Z)-2-lysophosphatidylcholine (MNXM1091652) + Triacylglycerol (16:0/16:1(9Z)/18:3(6Z,9Z,12Z)) (MNXM1094178)
Not balanced or not checked.

The same reaction in each source database:
- BiGG: 1-18:1(9Z)-2-lysophosphatidylcholine + Triacylglycerol (16:0/16:1(9Z)/18:3(6Z,9Z,12Z)) = 1,2-Diacyl-sn-glycerol(16:0/16:1(9Z)) + Phosphatidylcholine(18:1(9Z)/18:3(6Z,9Z,12Z))

Names: Phospholipid: diacylglycerol acyltransferase (16:0/16:1(9Z)/18:3(6Z,9Z,12Z))

Source identifiers: BiGG PLDAGAT_PALM_HDE_GLNA_PC_6_c
MetaNetX MNXR161985
